Organism: Homo sapiens
Source: CORUM
Cell line: COS-1 cells
Purification: electrophoretic mobility shift assay
Reference: PMID 7993637

Subunits (2):
- NR3C1 (nuclear receptor subfamily 3 group C member 1): Glucocorticoid receptor
- NR3C2 (nuclear receptor subfamily 3 group C member 2): Mineralocorticoid receptor

Complex: NR3C1-NR3C2 complex
Treatment of transfected neuroblastoma cells with the physiological corticosteroid receptor ligand cortisol yielded a strong enhancement of transactivation when mineralocorticoid receptor (NR3C2; MR) and glucocorticoid receptor (NR3C1; GR) were co-expressed in various amounts compared with when they were expressed alone.
Synonyms: GR-MR complex
Functions: nucleus
